olfm2a (ZFIN:ZDB-GENE-040426-2882)
GO-CAM causal activity model. Organism: Danio rerio.

Annotated activities:
- olfm2a acts causally upstream of or within neural crest cell development [mutant phenotype: PMID 18037275]